Siroheme biosynthesis in Pseudomonas aeruginosa (strain LESB58)

Class: Porphyrin-containing compound metabolism

Sub-pathway: precorrin-2 from uroporphyrinogen III
Step 1 of 1: Siroheme synthase, gene cysG (PLES_24941), UniProt B7UW11, EC 2.1.1.107, 1.3.1.76, 4.99.1.4
  uroporphyrinogen III + 2 S-adenosyl-L-methionine = precorrin-2 + 2 S-adenosyl-L-homocysteine + H(+) [RHEA:32459]
  precorrin-2 + NAD(+) = sirohydrochlorin + NADH + 2 H(+) [RHEA:15613]
  siroheme + 2 H(+) = sirohydrochlorin + Fe(2+) [RHEA:24360]
  Function: Multifunctional enzyme that catalyzes the SAM-dependent methylations of uroporphyrinogen III at position C-2 and C-7 to form precorrin-2 via precorrin-1. Then it catalyzes the NAD-dependent ring dehydrogenation of precorrin-2 to yield sirohydrochlorin. Finally, it catalyzes the ferrochelation of sirohydrochlorin to yield siroheme.
  Evidence for the pathway: by sequence model

Sub-pathway: sirohydrochlorin from precorrin-2
Step 1 of 1: Siroheme synthase, gene cysG (PLES_24941), UniProt B7UW11, EC 2.1.1.107, 1.3.1.76, 4.99.1.4
  uroporphyrinogen III + 2 S-adenosyl-L-methionine = precorrin-2 + 2 S-adenosyl-L-homocysteine + H(+) [RHEA:32459]
  precorrin-2 + NAD(+) = sirohydrochlorin + NADH + 2 H(+) [RHEA:15613]
  siroheme + 2 H(+) = sirohydrochlorin + Fe(2+) [RHEA:24360]
  Evidence for the pathway: by sequence model

Sub-pathway: siroheme from sirohydrochlorin
Step 1 of 1: Siroheme synthase, gene cysG (PLES_24941), UniProt B7UW11, EC 2.1.1.107, 1.3.1.76, 4.99.1.4
  uroporphyrinogen III + 2 S-adenosyl-L-methionine = precorrin-2 + 2 S-adenosyl-L-homocysteine + H(+) [RHEA:32459]
  precorrin-2 + NAD(+) = sirohydrochlorin + NADH + 2 H(+) [RHEA:15613]
  siroheme + 2 H(+) = sirohydrochlorin + Fe(2+) [RHEA:24360]
  Function: Multifunctional enzyme that catalyzes the SAM-dependent methylations of uroporphyrinogen III at position C-2 and C-7 to form precorrin-2 via precorrin-1. Then it catalyzes the NAD-dependent ring dehydrogenation of precorrin-2 to yield sirohydrochlorin. Finally, it catalyzes the ferrochelation of sirohydrochlorin to yield siroheme.
  Evidence for the pathway: by sequence model
